Amino Acid Metabolism:Arginine and proline metabolism in an organism that the file does not name
Subsystem of OptFlux repository model iCY1106, a genome-scale metabolic model of an organism that the file does not name. It holds 30 reactions and 33 genes.

reaction | equation | compartment | EC | gene rule | PMID
aldehyde dehydrogenase (NAD+) | H2O + nad+ + N4-Acetylaminobutanal → 2 H+ + NADH + 4-Acetamidobutanoate | cytoplasm | 1.2.1.3 | (MA-073-414) or (MA-115-3) or (MA-090-227) or (MA-173-218) | -
aldehyde dehydrogenase (NAD+) | nad+ + H2O + N4-Acetylaminobutanal → NADH + 2 H+ + 4-Acetamidobutanoate | mitochondrion | 1.2.1.3 | (MA-173-218) or (MA-184-103) | -
L-4-hydroxyglutamate semialdehyde dehydrogenase | H2O + nad+ + L-4-hydroxyglutamate semialdehyde → 2 H+ + NADH + l-erythro-4-hydroxyglutamate | cytoplasm | 1.5.99.8 | (MA-073-185) or (MA-067-203) | -
L-aspartate:2-oxoglutarate aminotransferase | 2-oxoglutarate + l-erythro-4-hydroxyglutamate ⇌ l-glutamate + D-4-Hydroxy-2-oxoglutarate | cytoplasm | 2.6.1.1 | MA-189-169 | -
non enzymatic | H+ + H2O + (S)-1-pyrroline-5-carboxylate ⇌ L-glutamic 5-semialdehyde | mitochondrion | - | - | -
1-pyrroline-5-carboxylate dehydrogenase | NADP+ + H2O + L-glutamic 5-semialdehyde → NADPH + 2 H+ + l-glutamate | mitochondrion | 1.5.1.12 | (MA-120-95) or (MA-153-270) | -
Gamma-glutamyl kinase, glutamate kinase | adenosine 5'-triphosphate + l-glutamate → adenosine 5'-diphosphate + alpha-d-glutamyl phosphate | mitochondrion | 2.7.2.11 | MA-213-623 | -
Amino-acid N-acetyltransferase | acetyl coenzyme a + l-glutamate → CoA + H+ + n-acetyl-l-glutamate | mitochondrion | 2.3.1.1 | MA-213-613 | -
Glutamate N-acetyltransferase | l-glutamate + n2-acetyl-l-ornithine → n-acetyl-l-glutamate + l-ornithine | mitochondrion | 2.3.1.35 | MA-162-60 | -
ornithine cyclodeaminase | l-ornithine → ammonia + l-proline | mitochondrion | 4.3.1.12 | MA-153-516 | -
Ornithine carbamoyltransferase | carbamoyl phosphate + l-ornithine ⇌ orthophosphate + l-citrulline | mitochondrion | 2.1.3.3 | MA-326-106 | -
acetylornithine transaminase | l-glutamate + n-acetyl-l-glutamate 5-semialdehyde ⇌ 2-oxoglutarate + n2-acetyl-l-ornithine | mitochondrion | 2.6.1.11 | MA-055-99 | -
L-aspartate:2-oxoglutarate aminotransferase | 2-oxoglutarate + l-erythro-4-hydroxyglutamate ⇌ l-glutamate + D-4-Hydroxy-2-oxoglutarate | mitochondrion | 2.6.1.1 | (MA-162-320) or (MA-334-14) | -
N-Acetyl-gamma-glutamyl-phosphate reductase | NADPH + 2 H+ + N-Acetyl-L-glutamyl 5-phosphate ⇌ NADP+ + orthophosphate + n-acetyl-l-glutamate 5-semialdehyde | mitochondrion | 1.2.1.38 | MA-139-32 | -
non enzymatic | L-4-hydroxyglutamate semialdehyde ⇌ H+ + H2O + l-1-pyrroline-3-hydroxy-5-carboxylate | cytoplasm | - | - | -
Pyrroline-5-carboxylate reductase | 2 H+ + NADPH + l-1-pyrroline-3-hydroxy-5-carboxylate → NADP+ + trans-4-hydroxy-l-proline | cytoplasm | 1.5.1.2 | (MA-101-322) or (MA-139-182) or (MA-210-303) | -
hydroxyproline oxidase | FAD [mitochondrion] + trans-4-hydroxy-l-proline [cytoplasm] → H+ [mitochondrion] + FADH2 [mitochondrion] + l-1-pyrroline-3-hydroxy-5-carboxylate [cytoplasm] | several | 1.5.-.- | (MA-120-428) or (MA-120-429) | -
Pyrroline-5-carboxylate reductase | 2 H+ + NADH + l-1-pyrroline-3-hydroxy-5-carboxylate → nad+ + trans-4-hydroxy-l-proline | cytoplasm | 1.5.1.2 | (MA-101-322) or (MA-139-182) or (MA-210-303) | -
pyrroline-5-carboxylate reductase | 2 H2O + nad+ + l-1-pyrroline-3-hydroxy-5-carboxylate → H+ + NADH + l-erythro-4-hydroxyglutamate | cytoplasm | 1.5.1.2 | (MA-101-322) or (MA-139-182) or (MA-210-303) | -
glutamate-5-semialdehyde dehydrogenase | 2 H+ + NADPH + alpha-d-glutamyl phosphate ⇌ orthophosphate + NADP+ + l-glutamate 5-semialdehyde | cytoplasm | 1.2.1.41 | MA-297-233 | -
1-pyrroline-5-carboxylate dehydrogenase | H2O + NADP+ + l-glutamate 5-semialdehyde → 2 H+ + NADPH + l-glutamate | cytoplasm | 1.5.1.12 | MA-153-270 | -
non enzymatic | H+ + H2O + (S)-1-pyrroline-5-carboxylate ⇌ l-glutamate 5-semialdehyde | cytoplasm | - | - | -
Arginase (argA) | H2O + l-arginine → l-ornithine + Urea | cytoplasm | 3.5.3.1 | (MA-162-185) or (MA-189-226) | -
Ornithine decarboxylase | H+ + l-ornithine → CO2 + putrescine | cytoplasm | 4.1.1.17 | (MA-162-267) or (MA-189-336) | -
diamine N-acetyltransferase | acetyl coenzyme a + putrescine → H+ + CoA + N-acetylputrescine | cytoplasm | 2.3.1.57 | MA-073-92 | -
ornithine aminotransferase | 2-oxoglutarate + l-ornithine → l-glutamate + l-glutamate 5-semialdehyde | cytoplasm | 2.6.1.13 | MA-213-427 | -
Urease | 2 H+ + H2O + Urea → CO2 + 2 ammonia | cytoplasm | 3.5.1.5 | MA-153-266 | -
aminoacylase? | H2O + n2-acetyl-l-ornithine → acetate + l-ornithine | cytoplasm | 3.5.1.14 | MA-326-183 | -
Pyrroline-5-carboxylate reductase | 2 H+ + NADPH + (S)-1-pyrroline-5-carboxylate ⇌ NADP+ + l-proline | cytoplasm | 1.5.1.2 | (MA-101-322) or (MA-139-182) or (MA-210-303) | -
Proline dehydrogenase | nad+ + l-proline → 2 H+ + NADH + (S)-1-pyrroline-5-carboxylate | cytoplasm | 1.5.99.8 | (MA-073-185) or (MA-067-203) | -